Pathway figure: Inducible expression pathway of Viperin
Paper: Viperin: A Multifunctional Protein in Antiviral Immunity and Disease Pathogenesis. Qun Cui, et al. Pathogens. 2025 May;14(5). PMC12114427, F2
Automatic matches of the figure's words to Homo sapiens gene names (unchecked): MAVS, IRF1, IRF3, IRF7, IFNAR1, IFNAR2

Caption: The inducible expression pathway of Viperin. After viral infection: PAMPs, PPRs, and RLR are activated, which in turn activates the phosphorylation of transcription factors NF-κB and interferon regulatory factors IRF3 and IRF7, and induces the production of type I interferons. Interferons can bind to type I interferon receptors on the cell surface in a paracrine and autocrine manner. The dimerization of IFNAR subunits activates the JAK-STAT signaling pathway, ultimately inducing the formation of ISGF3. ISGF3 can directly bind to the ISRE and promote the transcription of Viperin. Viperin is also produced independently of the interferon pathway and is directly regulated by IRF1 or IRF3. The membrane glycoprotein glycoprotein B (GB) of HCMV can induce the phosphorylation of IRF3 and bind to the ISRE upstream of the Viperin promoter, thereby directly initiating its transcription. VSV infection stimulates IRF1 to bind to the two proximal ISREs of the Viperin promoter, activating its transcription. CHIKV infection also directly induces Viperin expression by activating MAVS and downstream IRF3
